RHEA:83127: 3-oxo-(17Z)-hexacosenoyl-CoA + CoA = (15Z)-tetracosenoyl-CoA + acetyl-CoA

Left side:
- 3-oxo-(17Z)-hexacosenoyl-CoA [3-oxo-(17Z)-hexacosenoyl-CoA(4−)]: CHEBI:232759; formula C47H78N7O18P3S, charge -4; SMILES CCCCCCCC/C=C\CCCCCCCCCCCCCC(=O)CC(=O)SCCNC(=O)CCNC(=O)[C@H](O)C(C)(C)COP(=O)([O-])OP(=O)([O-])OC[C@H]1O[C@@H](n2cnc3c(N)ncnc32)[C@H](O)[C@@H]1OP(=O)([O-])[O-]
- CoA [coenzyme A(4−)]: CHEBI:57287; formula C21H32N7O16P3S, charge -4; SMILES CC(C)(COP(=O)([O-])OP(=O)([O-])OC[C@H]1O[C@@H](n2cnc3c(N)ncnc32)[C@H](O)[C@@H]1OP(=O)([O-])[O-])[C@@H](O)C(=O)NCCC(=O)NCCS
Right side:
- (15Z)-tetracosenoyl-CoA [(15Z)-tetracosenoyl-CoA(4−)]: CHEBI:74128; formula C45H76N7O17P3S, charge -4; SMILES CCCCCCCC/C=C\CCCCCCCCCCCCCC(=O)SCCNC(=O)CCNC(=O)[C@H](O)C(C)(C)COP(=O)([O-])OP(=O)([O-])OC[C@H]1O[C@@H](n2cnc3c(N)ncnc32)[C@H](O)[C@@H]1OP(=O)([O-])[O-]
- acetyl-CoA [acetyl-CoA(4−)]: CHEBI:57288; formula C23H34N7O17P3S, charge -4; SMILES CC(=O)SCCNC(=O)CCNC(=O)[C@H](O)C(C)(C)COP(=O)([O-])OP(=O)([O-])OC[C@H]1O[C@@H](n2cnc3c(N)ncnc32)[C@H](O)[C@@H]1OP(=O)([O-])[O-]
Reaction SMILES (left to right): CCCCCCCC/C=C\CCCCCCCCCCCCCC(=O)CC(=O)SCCNC(=O)CCNC(=O)[C@H](O)C(C)(C)COP(=O)([O-])OP(=O)([O-])OC[C@H]1O[C@@H](N2C=NC3=C2N=CN=C3N)[C@H](O)[C@@H]1OP(=O)([O-])[O-].CC(C)(COP(=O)([O-])OP(=O)([O-])OC[C@H]1O[C@@H](N2C=NC3=C2N=CN=C3N)[C@H](O)[C@@H]1OP(=O)([O-])[O-])[C@@H](O)C(=O)NCCC(=O)NCCS>>CCCCCCCC/C=C\CCCCCCCCCCCCCC(=O)SCCNC(=O)CCNC(=O)[C@H](O)C(C)(C)COP(=O)([O-])OP(=O)([O-])OC[C@H]1O[C@@H](N2C=NC3=C2N=CN=C3N)[C@H](O)[C@@H]1OP(=O)([O-])[O-].CC(=O)SCCNC(=O)CCNC(=O)[C@H](O)C(C)(C)COP(=O)([O-])OP(=O)([O-])OC[C@H]1O[C@@H](N2C=NC3=C2N=CN=C3N)[C@H](O)[C@@H]1OP(=O)([O-])[O-]
Status: preliminary, chemically balanced.
Comment: Inferred from experimental evidence in parent RHEA:21564.
Specific form of: a very long-chain fatty acyl-CoA + acetyl-CoA = a very-long-chain 3-oxoacyl-CoA + CoA (RHEA:78895)

Enzymes curated in Swiss-Prot (5 proteins, 3 organisms):
- Homo sapiens (Human): ACAA1, 3-ketoacyl-CoA thiolase, peroxisomal (P09110; physiological direction left-to-right; curator inference; PMID:11734571)
- Mus musculus (Mouse): Acaa1b, 3-ketoacyl-CoA thiolase B, peroxisomal (Q8VCH0; physiological direction left-to-right; by similarity); Acaa1a, 3-ketoacyl-CoA thiolase A, peroxisomal (Q921H8; physiological direction left-to-right; by similarity)
- Rattus norvegicus (Rat): Acaa1b, 3-ketoacyl-CoA thiolase B, peroxisomal (P07871; physiological direction left-to-right; by similarity); Acaa1a, 3-ketoacyl-CoA thiolase A, peroxisomal (P21775; physiological direction left-to-right; by similarity)

Literature: PMID:35951481
